Benziodarone (JAN/INN)
KEGG drug D01833
Also called: Amplivix (TN)

[Properties]
- Formula: C17H12I2O3
- Exact mass: 517.8876
- Mol weight: 518.08

[Efficacy]
- Antiarrhythmic, Vasodilator

[Classification]
- Anatomical Therapeutic Chemical (ATC) classification > C CARDIOVASCULAR SYSTEM > C01 CARDIAC THERAPY > C01D VASODILATORS USED IN CARDIAC DISEASES > C01DX Other vasodilators used in cardiac diseases > C01DX04 Benziodarone

[Comment]
- Amiodarone derivative
- ATC code: C01DX04

[Cross-references]
- CAS: 68-90-6
- PubChem: 7848895
- PDB-CCD: PJO[PDBj]
- LigandBox: D01833
- NIKKAJI: J4.861E
